Ibandronic Acid
Homo sapiens, Comparative Toxicogenomics Database, MeSH D000077557

Ibandronic Acid results in increased activity of protein:
- CASP3 (PMID 11389070)

Ibandronic Acid results in decreased activity of protein:
- FDPS (PMID 11160603)

Ibandronic Acid results in decreased expression of:
- PTGS2 (PMID 16489006)

Ibandronic Acid results in decreased prenylation of protein:
- RAP1A (PMID 18190680)

Interactions in context:
- Calcium promotes the reaction [Ibandronic Acid results in decreased prenylation of RAP1A protein] (PMID 18190680)
- Ibandronic Acid inhibits the reaction [Polyethylene affects the secretion of TNF protein] (PMID 10413987)

Effects on cell and tissue processes:
- Ibandronic Acid results in increased apoptotic DNA fragmentation, in Breast, Cell Line, Tumor (PMID 11389070)
- Ibandronic Acid results in increased apoptotic process, in Breast, Cell Line, Tumor, Bone and Bones (PMID 11389070)
- Ibandronic Acid results in decreased lactate biosynthetic process, in Kidney Tubules, Proximal, Cell Line, Transformed (PMID 25536518)
- Oxygen deficiency promotes the reaction [Ibandronic Acid results in decreased lactate biosynthetic process], in Kidney Tubules, Proximal, Cell Line, Transformed (PMID 25536518)
